Type: protein
Organism: Homo sapiens

Curated causal relations that act on it:
- PPARA (Peroxisome proliferator-activated receptor alpha) increases the expression of [this protein] by transcriptional regulation (indirect).
  Evidence (PMID 17150915; Homo sapiens, Caki-1 cell): To investigate the intimate function of PPARalpha in the kidney, we analyzed the target gene expression in human metastatic renal cell carcinoma cell line, Caki-1, using small interfering RNA (siRNA) against PPARalpha and real-time RT-PCR methods. We found that some selected genes (long-chain fatty-acid-CoA ligase (FACL1), carnitine palmitoyltransferase 1A (CPT1A), adipose differentiation-related protein (ADRP) and aquaporin 3 ([this protein])) were down-regulated by PPARalpha siRNA.

Regulated entity: AQP3
Identifier: Q92482
Protein name: Aquaporin-3